map3k3 (ZFIN:ZDB-GENE-070910-1)
Organism: Danio rerio
Type: Gene Ontology causal activity model

Annotated activities:
- map3k3 acts causally upstream of or within heart development [genetic interaction: PMID 26540726]
- map3k3 acts causally upstream of or within anterior/posterior axis specification [genetic interaction: PMID 26540726]